Diabetic Autonomic Neuropathy
Organism: Homo sapiens
Source: DisGeNet, disease

Members (14):
- CASP3, CAT, CHRM2, GRM5, HGF, INSR, LEPR, MME, MMP2, MMP9, NTF3, SGK1, TGFB1, TLR4